An enzyme

[Reaction]
- chorismate = isochorismate

[Reactions in KEGG]
- Chorismate <=> Isochorismate (R01717)

[Substrates]
- chorismate

[Products]
- isochorismate

[Pathways]
- Ubiquinone and other terpenoid-quinone biosynthesis (map00130)
- Biosynthesis of siderophore group nonribosomal peptides (map01053)
- Metabolic pathways (map01100)
- Biosynthesis of secondary metabolites (map01110)

Name of this enzyme: isochorismate synthase
EC 5.4.4.2
Class: Isomerases > Intramolecular transferases > Transferring hydroxy groups
Systematic name: isochorismate hydroxymutase
Also called: MenF

[Comment]
- Requires Mg2+. The reaction is reversible.

[Orthologs]
- isochorismate synthase / 2-succinyl-5-enolpyruvyl-6-hydroxy-3-cyclohexene-1-carboxylate synthase / 2-succinyl-6-hydroxy-2,4-cyclohexadiene-1-carboxylate synthase / o-succinylbenzoate synthase (PHYLLO, K14759): Arabidopsis PHYLLO
- salicylate biosynthesis isochorismate synthase (pchA, K01851)
- salicylate synthetase (mbtI, irp9, K04781)
- isochorismate synthase (entC, K02361): E. coli entC
- menaquinone-specific isochorismate synthase (menF, K02552): Arabidopsis ICS2, EDS16; E. coli menF

[History]
- EC 5.4.4.2 created 1972 as EC 5.4.99.6, transferred 2003 to EC 5.4.4.2

[References]
- Young IG and Gibson F. Regulation of the enzymes involved in the biosynthesis of 2,3-dihydroxybenzoic acid in Aerobacter aerogenes and Escherichia coli. Biochim Biophys Acta 177:401-11 (1969) PMID:4306838
- van Tegelen LJ et al. Purification and cDNA cloning of isochorismate synthase from elicited cell cultures of Catharanthus roseus. Plant Physiol 119:705-12 (1999) PMID:9952467
- Dahm C et al. The role of isochorismate hydroxymutase genes entC and menF in enterobactin and menaquinone biosynthesis in Escherichia coli. Biochim Biophys Acta 1425:377-86 (1998) PMID:9795253
- Daruwala R et al. A new isochorismate synthase specifically involved in menaquinone (vitamin K2) biosynthesis encoded by the menF gene. FEMS Microbiol Lett 140:159-63 (1996) PMID:8764478
